L-Glutamyl 1-phosphate (cpd03413) in ModelSEED biochemistry

formula C5H8NO7P, charge -2, mass 226.0; SMILES [NH3+][C@@H](CCC(=O)[O-])C(=O)OP(=O)([O-])[O-]; InChIKey YHMNHCAJNORJNE-VKHMYHEASA-L

Synonyms: alpha-L-Glutamyl phosphate; alpha-L-glutamyl phosphate

KEGG C05765; MetaCyc ALPHA-L-GLUTAMYL-PHOSPHATE

Formed in:
- ATP + L-Glutamate <=> ADP + L-Glutamyl 1-phosphate (rxn00181, EC 2.7.2.13)
- NADP + Phosphate + L-Glutamate1-semialdehyde <=> NADPH + H+ + L-Glutamyl 1-phosphate (rxn02990, EC 1.2.1.41)